EC 3.1.26.3: ribonuclease III (part 1 of 2)

Reaction catalysed:
- Endonucleolytic cleavage to 5'-phosphomonoester
Other names: ribonuclease 3; RNase III
Comments:
- An endoribonuclease that cleaves double-stranded RNA molecules.
- The cleavage can be either a single-stranded nick or double-stranded break in the RNA, depending in part upon the degree of base-pairing in the region of the cleavage site.
- Specificity is conferred by negative determinants, i.e., the presence of certain Watson-Crick base-pairs at specific positions that strongly inhibit cleavage.
- RNase III is involved in both rRNA processing and mRNA processing and decay.
Class: Hydrolases (EC 3.-.-.-) > Acting on ester bonds (EC 3.1.-.-) > Endoribonucleases producing 5'-phosphomonoesters (EC 3.1.26.-)
Cofactors recorded on its proteins: Mg(2+) (512), Mn(2+) (14), ATP (1)

Swiss-Prot proteins (518 in 512 organisms):
- Acanthamoeba polyphaga mimivirus (APMV): MIMI_R343 (Q5UQT7)
- Acinetobacter baumannii (strain AB307-0294): rnc (B7GYT0)
- Acinetobacter baumannii (strain ATCC 17978 / DSM 105126 / CIP 53.77 / LMG 1025 / NCDC KC755 / 5377): rnc (A3M7P2)
- Acinetobacter baumannii (strain AYE): rnc (B0VCU0)
- Acinetobacter baumannii (strain SDF): rnc (B0VTM5)
- Acinetobacter baylyi (strain ATCC 33305 / BD413 / ADP1): rnc (Q6F9C2)
- Acinetobacter pittii (strain PHEA-2): rnc (F0KKL2)
- Actinobacillus pleuropneumoniae serotype 3 (strain JL03): rnc (B0BUA6)
- Actinobacillus pleuropneumoniae serotype 5b (strain L20): rnc (A3MZQ9)
- Actinobacillus succinogenes (strain ATCC 55618 / DSM 22257 / CCUG 43843 / 130Z): rnc (A6VLV8)
- Agrobacterium fabrum (strain C58 / ATCC 33970) (Agrobacterium tumefaciens (strain C58)): rnc (Q8UGK2)
- Albidiferax ferrireducens (strain ATCC BAA-621 / DSM 15236 / T118) (Rhodoferax ferrireducens): rnc (Q21XN1)
- Alcanivorax borkumensis (strain ATCC 700651 / DSM 11573 / NCIMB 13689 / SK2): rnc (Q0VP19)
- Aliarcobacter butzleri (strain RM4018) (Arcobacter butzleri): rnc (A8EV88)
- Aliivibrio fischeri (strain ATCC 700601 / ES114) (Vibrio fischeri): rnc (Q5E314)
- Alkalilimnicola ehrlichii (strain ATCC BAA-1101 / DSM 17681 / MLHE-1): rnc (Q0A8Z1)
- Anaplasma marginale (strain Florida): rnc (B9KGT5)
- Anaplasma marginale (strain St. Maries): rnc (Q5P9U8)
- Anaplasma phagocytophilum (strain HZ): rnc (Q2GIW0)
- Anoxybacillus flavithermus (strain DSM 21510 / WK1): rnc (B7GGE9)
- Aquifex aeolicus (strain VF5): rnc (O67082)
- Aromatoleum aromaticum (strain DSM 19018 / LMG 30748 / EbN1) (Azoarcus sp. (strain EbN1)): rnc (Q5P086)
- Aster yellows witches'-broom phytoplasma (strain AYWB): rnc (Q2NJY3)
- Azobacteroides pseudotrichonymphae genomovar. CFP2: rnc (B6YQI6)
- Azorhizobium caulinodans (strain ATCC 43989 / DSM 5975 / JCM 20966 / LMG 6465 / NBRC 14845 / NCIMB 13405 / ORS 571): rnc (A8I3B5)
- Azotobacter vinelandii (strain DJ / ATCC BAA-1303): rnc (C1DQS2)
- Bacillus anthracis: rnc (Q81WI8)
- Bacillus anthracis (strain A0248): rnc (C3P5Q0)
- Bacillus anthracis (strain CDC 684 / NRRL 3495): rnc (C3L778)
- Bacillus cereus (strain 03BB102): rnc (C1EP73)
- Bacillus cereus (strain AH187): rnc (B7HLI2)
- Bacillus cereus (strain AH820): rnc (B7JJT6)
- Bacillus cereus (strain ATCC 10987 / NRS 248): rnc (Q732M1)
- Bacillus cereus (strain ATCC 14579 / DSM 31 / CCUG 7414 / JCM 2152 / NBRC 15305 / NCIMB 9373 / NCTC 2599 / NRRL B-3711): rnc (Q819V8)
- Bacillus cereus (strain B4264): rnc (B7HDX2)
- Bacillus cereus (strain G9842): rnc (B7IUK8)
- Bacillus cereus (strain Q1): rnc (B9IVD8)
- Bacillus cereus (strain ZK / E33L): rnc (Q636H7)
- Bacillus cytotoxicus (strain DSM 22905 / CIP 110041 / 391-98 / NVH 391-98): rnc (A7GRH9)
- Bacillus licheniformis (strain ATCC 14580 / DSM 13 / JCM 2505 / CCUG 7422 / NBRC 12200 / NCIMB 9375 / NCTC 10341 / NRRL NRS-1264 / Gibson 46): rnc (Q65JQ5)
- Bacillus mycoides (strain KBAB4) (Bacillus weihenstephanensis): rnc (A9VT87)
- Bacillus subtilis (strain 168): rnc (P51833)
- Bacillus thuringiensis subsp. konkukian (strain 97-27): rnc (Q6HEW6)
- Bacillus velezensis (strain DSM 23117 / BGSC 10A6 / LMG 26770 / FZB42) (Bacillus amyloliquefaciens subsp. plantarum): rnc (A7Z4L3)
- Bacteroides fragilis (strain ATCC 25285 / DSM 2151 / CCUG 4856 / JCM 11019 / LMG 10263 / NCTC 9343 / Onslow / VPI 2553 / EN-2): rnc (Q5LIS2)
- Bacteroides fragilis (strain YCH46): rnc (Q64ZV9)
- Bacteroides thetaiotaomicron (strain ATCC 29148 / DSM 2079 / JCM 5827 / CCUG 10774 / NCTC 10582 / VPI-5482 / E50): rnc (Q8A2E8)
- Bartonella bacilliformis (strain ATCC 35685 / KC583 / Herrer 020/F12,63): rnc (A1US36)
- Bartonella henselae (strain ATCC 49882 / DSM 28221 / CCUG 30454 / Houston 1) (Rochalimaea henselae): rnc (Q6G459)
- Bartonella quintana (strain Toulouse) (Rochalimaea quintana): rnc (Q6G082)
- Bartonella tribocorum (strain DSM 28219 / CCUG 45778 / CIP 105476 / IBS 506): rnc (A9IRN0)
- Bdellovibrio bacteriovorus (strain ATCC 15356 / DSM 50701 / NCIMB 9529 / HD100): rnc (Q6MLR5)
- Bifidobacterium longum (strain NCC 2705): rnc (Q8G7H1)
- Blochmanniella floridana: rnc (Q7VRR0)
- Blochmanniella pennsylvanica (strain BPEN): rnc (Q492D1)
- Bordetella avium (strain 197N): rnc (Q2KWY0)
- Bordetella bronchiseptica (strain ATCC BAA-588 / NCTC 13252 / RB50) (Alcaligenes bronchisepticus): rnc (Q7WD32)
- Bordetella parapertussis (strain 12822 / ATCC BAA-587 / NCTC 13253): rnc (Q7W5J6)
- Bordetella pertussis (strain Tohama I / ATCC BAA-589 / NCTC 13251): rnc (Q7VW39)
- Bordetella petrii (strain ATCC BAA-461 / DSM 12804 / CCUG 43448 / CIP 107267 / Se-1111R): rnc (A9IIJ2)
- Borrelia garinii subsp. bavariensis (strain ATCC BAA-2496 / DSM 23469 / PBi) (Borreliella bavariensis): rnc (Q660G7)
- Borreliella afzelii (strain PKo) (Borrelia afzelii): rnc (Q0SMF0)
- Borreliella burgdorferi (strain ATCC 35210 / DSM 4680 / CIP 102532 / B31) (Borrelia burgdorferi): rnc (O51648)
- Bos taurus (Bovine): DICER1 (Q6TUI4)
- Bradyrhizobium diazoefficiens (strain JCM 10833 / BCRC 13528 / IAM 13628 / NBRC 14792 / USDA 110): rnc (O69161)
- Brucella abortus (strain 2308): rnc (Q2YN02)
- Brucella abortus (strain S19): rnc (B2SAD9)
- Brucella abortus biovar 1 (strain 9-941): rnc (Q57E81)
- Brucella canis (strain ATCC 23365 / NCTC 10854 / RM-666): rnc (A9MA35)
- Brucella melitensis biotype 1 (strain ATCC 23456 / CCUG 17765 / NCTC 10094 / 16M): rnc (P66664)
- Brucella melitensis biotype 2 (strain ATCC 23457): rnc (C0RI03)
- Brucella suis (strain ATCC 23445 / NCTC 10510): rnc (B0CKY7)
- Brucella suis biovar 1 (strain 1330): rnc (P66665)
- Buchnera aphidicola subsp. Acyrthosiphon pisum (strain 5A): rnc (B8D951)
- Buchnera aphidicola subsp. Acyrthosiphon pisum (strain APS) (Acyrthosiphon pisum symbiotic bacterium): rnc (P57346)
- Buchnera aphidicola subsp. Acyrthosiphon pisum (strain Tuc7): rnc (B8D7F5)
- Buchnera aphidicola subsp. Baizongia pistaciae (strain Bp): rnc (P59476)
- Buchnera aphidicola subsp. Cinara cedri (strain Cc): rnc (Q057R4)
- Buchnera aphidicola subsp. Schizaphis graminum (strain Sg): rnc (Q8K9R1)
- Caenorhabditis briggsae: drsh-1 (Q61XX9)
- Caenorhabditis elegans: drsh-1 (O01326)
- Caldanaerobacter subterraneus subsp. tengcongensis (strain DSM 15242 / JCM 11007 / NBRC 100824 / MB4) (Thermoanaerobacter tengcongensis): rnc (Q8R9W3)
- Campylobacter concisus (strain 13826): rnc (A8Z6F6)
- Campylobacter curvus (strain 525.92): rnc (A7H186)
- Campylobacter fetus subsp. fetus (strain 82-40): rnc (A0RRM7)
- Campylobacter jejuni (strain RM1221): rnc (Q5HSF8)
- Campylobacter jejuni subsp. doylei (strain ATCC BAA-1458 / RM4099 / 269.97): rnc (A7H5Y2)
- Campylobacter jejuni subsp. jejuni serotype O:2 (strain ATCC 700819 / NCTC 11168): rnc (Q9PM40)
- Campylobacter jejuni subsp. jejuni serotype O:6 (strain 81116 / NCTC 11828): rnc (A8FNU7)
- Carboxydothermus hydrogenoformans (strain ATCC BAA-161 / DSM 6008 / Z-2901): rnc (Q3AC58)
- Caulobacter sp. (strain K31): rnc (B0T3I0)
- Caulobacter vibrioides (strain ATCC 19089 / CIP 103742 / CB 15) (Caulobacter crescentus): rnc (Q9A805)
- Caulobacter vibrioides (strain NA1000 / CB15N) (Caulobacter crescentus): rnc (B8H627)
- Cereibacter sphaeroides (strain ATCC 17023 / DSM 158 / JCM 6121 / CCUG 31486 / LMG 2827 / NBRC 12203 / NCIMB 8253 / ATH 2.4.1.) (Rhodobacter sphaeroides): rnc (Q3J5W1)
- Cereibacter sphaeroides (strain ATCC 17025 / ATH 2.4.3) (Rhodobacter sphaeroides): rnc (A4WVP5)
- Cereibacter sphaeroides (strain ATCC 17029 / ATH 2.4.9) (Rhodobacter sphaeroides): rnc (A3PGF8)
- Cereibacter sphaeroides (strain KD131 / KCTC 12085) (Rhodobacter sphaeroides): rnc (B9KSA7)
- Chlamydia abortus (strain DSM 27085 / S26/3) (Chlamydophila abortus): rnc (Q5L6E3)
- Chlamydia caviae (strain ATCC VR-813 / DSM 19441 / 03DC25 / GPIC) (Chlamydophila caviae): rnc (Q823R4)
- Chlamydia felis (strain Fe/C-56) (Chlamydophila felis): rnc (Q253V2)
- Chlamydia muridarum (strain MoPn / Nigg): rnc (Q9PK97)
- Chlamydia pneumoniae (Chlamydophila pneumoniae): rnc (Q9Z9C7)
- Chlamydia trachomatis serovar A (strain ATCC VR-571B / DSM 19440 / HAR-13): rnc (Q3KM65)
- Chlamydia trachomatis serovar D (strain ATCC VR-885 / DSM 19411 / UW-3/Cx): rnc (O84299)
- Chlamydia trachomatis serovar L2 (strain ATCC VR-902B / DSM 19102 / 434/Bu): rnc (B0B7L3)
- Chlamydia trachomatis serovar L2b (strain UCH-1/proctitis): rnc (B0BBS8)
- Chlorobaculum tepidum (strain ATCC 49652 / DSM 12025 / NBRC 103806 / TLS) (Chlorobium tepidum): rnc (Q8KAN7)
- Chlorobium chlorochromatii (strain CaD3): rnc (Q3AQ14)
- Chlorobium luteolum (strain DSM 273 / BCRC 81028 / 2530) (Pelodictyon luteolum): rnc (Q3B6L3)
- Chloroflexus aggregans (strain MD-66 / DSM 9485): rnc (B8GAM6)
- Chloroflexus aurantiacus (strain ATCC 29364 / DSM 637 / Y-400-fl): rnc (B9LB70)
- Chloroflexus aurantiacus (strain ATCC 29366 / DSM 635 / J-10-fl): rnc (A9WJ69)
- Chromobacterium violaceum (strain ATCC 12472 / DSM 30191 / JCM 1249 / CCUG 213 / NBRC 12614 / NCIMB 9131 / NCTC 9757 / MK): rnc (Q7NWC4)
- Clostridium acetobutylicum (strain ATCC 824 / DSM 792 / JCM 1419 / IAM 19013 / LMG 5710 / NBRC 13948 / NRRL B-527 / VKM B-1787 / 2291 / W): rnc (Q97IA4)
- Clostridium beijerinckii (strain ATCC 51743 / NCIMB 8052) (Clostridium acetobutylicum): rnc (A6LSM2)
- Clostridium botulinum (strain Alaska E43 / Type E3): rnc (B2V4D6)
- Clostridium botulinum (strain Eklund 17B / Type B): rnc (B2TJ22)
- Clostridium kluyveri (strain ATCC 8527 / DSM 555 / NBRC 12016 / NCIMB 10680 / K1): rnc (A5N807)
- Clostridium kluyveri (strain NBRC 12016): rnc (B9E1G8)
- Clostridium perfringens (strain 13 / Type A): rnc (Q8XJN8)
- Clostridium tetani (strain Massachusetts / E88): rnc (Q895M9)
- Colwellia psychrerythraea (strain 34H / ATCC BAA-681) (Vibrio psychroerythus): rnc (Q47WP5)
- Corynebacterium diphtheriae (strain ATCC 700971 / NCTC 13129 / Biotype gravis): rnc (Q6NGH3)
- Corynebacterium efficiens (strain DSM 44549 / YS-314 / AJ 12310 / JCM 11189 / NBRC 100395): rnc (Q8FP16)
- Corynebacterium glutamicum (strain ATCC 13032 / DSM 20300 / JCM 1318 / BCRC 11384 / CCUG 27702 / LMG 3730 / NBRC 12168 / NCIMB 10025 / NRRL B-2784 / 534): rnc (Q8NNV6)
- Corynebacterium jeikeium (strain K411): rnc (Q4JUY7)
- Coxiella burnetii (strain CbuG_Q212) (Coxiella burnetii (strain Q212)): rnc (B6IYZ9)
- Coxiella burnetii (strain CbuK_Q154) (Coxiella burnetii (strain Q154)): rnc (B6J4J9)
- Coxiella burnetii (strain Dugway 5J108-111): rnc (A9KFA0)
- Coxiella burnetii (strain RSA 331 / Henzerling II): rnc (A9N942)
- Coxiella burnetii (strain RSA 493 / Nine Mile phase I): rnc (P51837)
- Cricetulus griseus (Chinese hamster) (Cricetulus barabensis griseus): DICER1 (A0MQH0)
- Cupriavidus metallidurans (strain ATCC 43123 / DSM 2839 / NBRC 102507 / CH34) (Ralstonia metallidurans): rnc (Q1LKN1)
- Cupriavidus necator (strain ATCC 17699 / DSM 428 / KCTC 22496 / NCIMB 10442 / H16 / Stanier 337) (Ralstonia eutropha): rnc (Q0K8N3)
- Cupriavidus pinatubonensis (strain JMP 134 / LMG 1197) (Cupriavidus necator (strain JMP 134)): rnc (Q46Z18)
- Cupriavidus taiwanensis (strain DSM 17343 / BCRC 17206 / CCUG 44338 / CIP 107171 / LMG 19424 / R1) (Ralstonia taiwanensis (strain LMG 19424)): rnc (B3R1Z9)
- Danio rerio (Zebrafish) (Brachydanio rerio): dicer1 (Q6TV19)
- Dechloromonas aromatica (strain RCB): rnc (Q47EF7)
- Dehalococcoides mccartyi (strain ATCC BAA-2266 / KCTC 15142 / 195) (Dehalococcoides ethenogenes (strain 195)): rnc (Q3Z7Q8)
- Dehalococcoides mccartyi (strain CBDB1): rnc (Q3ZXY9)
- Delftia acidovorans (strain DSM 14801 / SPH-1): rnc (A9BNJ5)
- Desulforamulus reducens (strain ATCC BAA-1160 / DSM 100696 / MI-1) (Desulfotomaculum reducens): rnc (A4J683)
- Desulfotalea psychrophila (strain LSv54 / DSM 12343): rnc (Q6ANV0)
- Dinoroseobacter shibae (strain DSM 16493 / NCIMB 14021 / DFL 12): rnc (A8LLD9)
- Drosophila melanogaster (Fruit fly): Dcr-1 (Q9VCU9), Dcr-2 (A1ZAW0)
- Ectopseudomonas mendocina (strain ymp) (Pseudomonas mendocina): rnc (A4XSC4)
- Edwardsiella ictaluri (strain 93-146): rnc (C5B8Y2)
- Ehrlichia canis (strain Jake): rnc (Q3YQX7)
- Ehrlichia chaffeensis (strain ATCC CRL-10679 / Arkansas): rnc (Q2GFE4)
- Ehrlichia ruminantium (strain Gardel): rnc (Q5FGH0)
- Ehrlichia ruminantium (strain Welgevonden): rnc (Q5HA74)
- Enterobacter sp. (strain 638): rnc (A4WDD8)
- Enterococcus faecalis (strain ATCC 700802 / V583): rnc (Q82ZG1)
- Erwinia tasmaniensis (strain DSM 17950 / CFBP 7177 / CIP 109463 / NCPPB 4357 / Et1/99): rnc (B2VI46)
- Escherichia coli (strain 55989 / EAEC): rnc (B7LDG0)
- Escherichia coli (strain ATCC 8739 / DSM 1576 / NBRC 3972 / NCIMB 8545 / WDCM 00012 / Crooks): rnc (B1IVR0)
- Escherichia coli (strain K12 / DH10B): rnc (B1XB41)
- Escherichia coli (strain K12 / MC4100 / BW2952): rnc (C4ZYJ0)
- Escherichia coli (strain K12): rnc (P0A7Y0)
- Escherichia coli (strain SE11): rnc (B6I5E1)
- Escherichia coli (strain SMS-3-5 / SECEC): rnc (B1LP80)
- Escherichia coli (strain UTI89 / UPEC): rnc (Q1R8G6)
- Escherichia coli O127:H6 (strain E2348/69 / EPEC): rnc (B7UH07)
- Escherichia coli O139:H28 (strain E24377A / ETEC): rnc (A7ZQ11)
- Escherichia coli O157:H7: rnc (P0A7Y2)
- Escherichia coli O157:H7 (strain EC4115 / EHEC): rnc (B5Z141)
- Escherichia coli O17:K52:H18 (strain UMN026 / ExPEC): rnc (B7N6F5)
- Escherichia coli O1:K1 / APEC: rnc (A1AE97)
- Escherichia coli O45:K1 (strain S88 / ExPEC): rnc (B7MIQ2)
- Escherichia coli O6:H1 (strain CFT073 / ATCC 700928 / UPEC): rnc (P0A7Y1)
- Escherichia coli O6:K15:H31 (strain 536 / UPEC): rnc (Q0TES1)
- Escherichia coli O7:K1 (strain IAI39 / ExPEC): rnc (B7NRM0)
- Escherichia coli O8 (strain IAI1): rnc (B7M8I0)
- Escherichia coli O81 (strain ED1a): rnc (B7MYJ8)
- Escherichia coli O9:H4 (strain HS): rnc (A8A377)
- Escherichia fergusonii (strain ATCC 35469 / DSM 13698 / CCUG 18766 / IAM 14443 / JCM 21226 / LMG 7866 / NBRC 102419 / NCTC 12128 / CDC 0568-73): rnc (B7LUZ7)
- Flavobacterium psychrophilum (strain ATCC 49511 / DSM 21280 / CIP 103535 / JIP02/86): rnc (A6GW45)
- Francisella philomiragia subsp. philomiragia (strain ATCC 25017 / CCUG 19701 / FSC 153 / O#319-036): rnc (B0TXH8)
- Francisella tularensis subsp. holarctica (strain FTNF002-00 / FTA): rnc (A7NAR0)
- Francisella tularensis subsp. holarctica (strain LVS): rnc (Q2A4N2)
- Francisella tularensis subsp. holarctica (strain OSU18): rnc (Q0BN07)
- Francisella tularensis subsp. mediasiatica (strain FSC147): rnc (B2SFY4)
- Francisella tularensis subsp. novicida (strain ATCC 15482 / CCUG 33449 / U112): rnc (A0Q7W6)
- Francisella tularensis subsp. tularensis (strain FSC 198): rnc (Q14G66)
- Francisella tularensis subsp. tularensis (strain SCHU S4 / Schu 4): rnc (Q5NER3)
- Francisella tularensis subsp. tularensis (strain WY96-3418): rnc (A4IWK9)
- Frog virus 3 (isolate Goorha) (FV-3): FV3-080L (Q6GZP5)
- Fusobacterium nucleatum subsp. nucleatum (strain ATCC 25586 / DSM 15643 / BCRC 10681 / CIP 101130 / JCM 8532 / KCTC 2640 / LMG 13131 / VPI 4355): rnc (Q8RGX3)
- Gallus gallus (Chicken): DICER1 (Q25BN1)
- Geobacillus kaustophilus (strain HTA426): rnc (Q5L0Q3)
- Geobacillus sp. (strain WCH70): rnc (C5D8T6)
- Geobacillus thermodenitrificans (strain NG80-2): rnc (A4IM67)
- Geobacter metallireducens (strain ATCC 53774 / DSM 7210 / GS-15): rnc (Q39T82)
- Geobacter sulfurreducens (strain ATCC 51573 / DSM 12127 / PCA): rnc (Q74AX1)
- Gillisella ampelina (strain ATCC BAA-846 / DSM 112012 / S4) (Agrobacterium vitis): rnc (B9JUN7)
- Glaesserella parasuis serovar 5 (strain SH0165) (Haemophilus parasuis): rnc (B8F3C7)
- Gloeobacter violaceus (strain ATCC 29082 / PCC 7421): rnc (Q7NH89)
- Haemophilus ducreyi (strain 35000HP / ATCC 700724): rnc (Q7VL75)
- Haemophilus influenzae (strain 86-028NP): rnc (Q4QPN0)
- Haemophilus influenzae (strain ATCC 51907 / DSM 11121 / KW20 / Rd): rnc (P44441)
- Haemophilus influenzae (strain PittEE): rnc (A5UBC4)
- Haemophilus influenzae (strain PittGG): rnc (A5UFI8)
- Hahella chejuensis (strain KCTC 2396): rnc (Q2SL32)
- Halalkalibacterium halodurans (strain ATCC BAA-125 / DSM 18197 / FERM 7344 / JCM 9153 / C-125) (Bacillus halodurans): rnc (Q9KA05)
- Hamiltonella defensa subsp. Acyrthosiphon pisum (strain 5AT): rnc (C4K3Z3)
- Helicobacter acinonychis (strain Sheeba): rnc (Q17XJ6)
- Helicobacter hepaticus (strain ATCC 51449 / 3B1): rnc (Q7VIA9)
- Helicobacter pylori (strain ATCC 700392 / 26695) (Campylobacter pylori): rnc (P56118)
- Helicobacter pylori (strain DSM 105292 / G27): rnc (B5Z735)
- Helicobacter pylori (strain J99 / ATCC 700824) (Campylobacter pylori J99): rnc (Q9ZLH2)
- Helicobacter pylori (strain P12): rnc (B6JLQ0)
- Helicobacter pylori (strain Shi470): rnc (B2UTG4)
- Heliobacterium modesticaldum (strain ATCC 51547 / Ice1): rnc (B0TGW4)
- Histophilus somni (strain 2336) (Haemophilus somnus): rnc (B0USS1)
- Homo sapiens (Human): DICER1 (Q9UPY3), DROSHA (Q9NRR4)
- Hydrogenobaculum sp. (strain Y04AAS1): rnc (B4U7T8)
- Idiomarina loihiensis (strain ATCC BAA-735 / DSM 15497 / L2-TR): rnc (Q5R106)
- Invertebrate iridescent virus 3 (IIV-3) (Mosquito iridescent virus): IIV3-101R (Q196V9)
- Invertebrate iridescent virus 6 (IIV-6) (Chilo iridescent virus): IIV6-142R (O55748)
- Jannaschia sp. (strain CCS1): rnc (Q28V23)
- Klebsiella pneumoniae subsp. pneumoniae (strain ATCC 700721 / MGH 78578): rnc (A6TCI1)
- Klebsiella variicola (strain 342) (Klebsiella pneumoniae): rnc (B5XNH0)
- Lactiplantibacillus plantarum (strain ATCC BAA-793 / NCIMB 8826 / WCFS1) (Lactobacillus plantarum): rnc (Q88WK0)
- Lactobacillus acidophilus (strain ATCC 700396 / NCK56 / N2 / NCFM): rnc (Q5FJJ7)
- Lactobacillus johnsonii (strain CNCM I-12250 / La1 / NCC 533): rnc (Q74IP8)
- Lactococcus lactis subsp. cremoris (strain MG1363): rnc (A2RLZ8)
- Lactococcus lactis subsp. cremoris (strain SK11): rnc (Q030F9)
- Lactococcus lactis subsp. lactis (strain IL1403) (Streptococcus lactis): rnc (Q9CHD0)
- Latilactobacillus sakei subsp. sakei (strain 23K) (Lactobacillus sakei subsp. sakei): rnc (Q38XR8)
- Legionella pneumophila (strain Corby): rnc (A5ID21)
- Legionella pneumophila (strain Lens): rnc (Q5WVI4)
- Legionella pneumophila (strain Paris): rnc (Q5X446)
- Legionella pneumophila subsp. pneumophila (strain Philadelphia 1 / ATCC 33152 / DSM 7513): rnc (Q5ZUD5)
- Leifsonia xyli subsp. xyli (strain CTCB07): rnc (Q6AFJ4)
- Leptospira borgpetersenii serovar Hardjo-bovis (strain JB197): rnc (Q04R64)
- Leptospira borgpetersenii serovar Hardjo-bovis (strain L550): rnc (Q053L4)
- Leptospira interrogans serogroup Icterohaemorrhagiae serovar Lai (strain 56601): rnc (Q8EXX3)
- Leptospira interrogans serogroup Icterohaemorrhagiae serovar copenhageni (strain Fiocruz L1-130): rnc (Q75FW5)
- Leuconostoc citreum (strain KM20): rnc (B1N016)
- Leuconostoc mesenteroides subsp. mesenteroides (strain ATCC 8293 / DSM 20343 / BCRC 11652 / CCM 1803 / JCM 6124 / NCDO 523 / NBRC 100496 / NCIMB 8023 / NCTC 12954 / NRRL B-1118 / 37Y): rnc (Q03VW5)
- Ligilactobacillus salivarius (strain UCC118) (Lactobacillus salivarius): rnc (Q1WUA0)
- Limosilactobacillus fermentum (strain NBRC 3956 / LMG 18251) (Lactobacillus fermentum): rnc (B2GD42)
- Limosilactobacillus reuteri (strain DSM 20016) (Lactobacillus reuteri): rnc (A5VKP2)
- Limosilactobacillus reuteri subsp. reuteri (strain JCM 1112) (Lactobacillus reuteri): rnc (B2G826)
- Listeria innocua serovar 6a (strain ATCC BAA-680 / CLIP 11262): rnc (Q92AK3)
- Listeria monocytogenes serotype 4a (strain HCC23): rnc (B8DDU8)
- Listeria monocytogenes serotype 4b (strain CLIP80459): rnc (C1KWA4)
- Listeria monocytogenes serotype 4b (strain F2365): rnc (Q71YL2)
- Listeria monocytogenes serovar 1/2a (strain ATCC BAA-679 / EGD-e): rnc (Q8Y691)
